MNXR168815: reaction in the MetaNetX namespace

Reaction: a plastoquinol (MNXM1088973) + 9,9',15-tri-cis-zeta-carotene (MNXM1716) = a plastoquinone (MNXM1088974) + 15,9'-di-cis-phytofluene (MNXM2594)
Not balanced or not checked.

The same reaction in each source database:
- Rhea 46156: 15,9'-di-cis-phytofluene + a plastoquinone = 9,9',15-tri-cis-zeta-carotene + a plastoquinol
